iAPECO1_1312: Lipopolysaccharide Biosynthesis / Recycling
Organism: Escherichia coli APEC O1
56 reactions and 43 genes.

1. Enterobacterial common antigen (x4) core oligosaccharide lipid A transport via ABC system (periplasm to extracellular)
   ATP [cytosol] + (enterobacterial common antigen)x4 core oligosaccharide lipid A [periplasm] + H2O [cytosol] -> ADP [cytosol] + (enterobacterial common antigen)x4 core oligosaccharide lipid A [extracellular space] + H+ [cytosol] + Phosphate [cytosol]
   Genes: APECO1_RS18450 and APECO1_RS18455 and APECO1_RS18445 and APECO1_RS24730 and APECO1_RS24735

2. Core oligosaccharide lipid A transport via ABC system (periplasm)
   ATP [cytosol] + Core oligosaccharide lipid A [cytosol] + H2O [cytosol] -> ADP [cytosol] + Core oligosaccharide lipid A [periplasm] + H+ [cytosol] + Phosphate [cytosol]
   Genes: APECO1_RS04680

3. Core oligosaccharide lipid A transport via ABC system (periplasm to extracellular)
   ATP [cytosol] + Core oligosaccharide lipid A [periplasm] + H2O [cytosol] -> ADP [cytosol] + Core oligosaccharide lipid A [extracellular space] + H+ [cytosol] + Phosphate [cytosol]
   Genes: APECO1_RS18450 and APECO1_RS18455 and APECO1_RS18445 and APECO1_RS24730 and APECO1_RS24735

4. Core oligosaccharide lipid A:hexadecanoate transferase (n-C16:0) (extracellular membrane)
   Core oligosaccharide lipid A + H+ + Hexadecanoate (n-C16:0) -> H2O + Hepta-acylated core oligosaccharide lipid A (E. coli)  (extracellular space)
   Genes: pagP

5. Lipid A core kinase (periplasm)
   Core oligosaccharide lipid A + Undecaprenyl diphosphate -> Core oligosaccharide lipid A diphosphate + Undecaprenyl phosphate  (periplasm)
   Genes: APECO1_RS12155

6. Core oligosaccharide lipid A diphosphate transport via ABC system (periplasm to extracellular)
   ATP [cytosol] + Core oligosaccharide lipid A diphosphate [periplasm] + H2O [cytosol] -> ADP [cytosol] + Core oligosaccharide lipid A diphosphate [extracellular space] + H+ [cytosol] + Phosphate [cytosol]
   Genes: APECO1_RS18450 and APECO1_RS18455 and APECO1_RS18445 and APECO1_RS24730 and APECO1_RS24735

7. Undecaprenyl phosphate transport (cytoplasm to periplasm)
   Undecaprenyl phosphate [periplasm] -> Undecaprenyl phosphate [cytosol]

8. Undecaprenyl phosphate-L-Ara4FN transferase
   Undecaprenyl phosphate + Uridine 5''-diphospho-{beta}-4-deoxy-4-formamido-L-arabinose -> Undecaprenyl phosphate-4-amino-4-formyl-L-arabinose + UDP  (cytosol)
   Genes: APECO1_RS12565

9. Undecaprenyl phosphate-L-Ara4FN formylase
   H2O + Undecaprenyl phosphate-4-amino-4-formyl-L-arabinose -> Formate + Undecaprenyl phosphate-4-amino-4-deoxy-L-arabinose  (cytosol)
   Genes: APECO1_RS12575

10. Transport (cytoplasm to periplasm)
   Undecaprenyl phosphate-4-amino-4-deoxy-L-arabinose [cytosol] -> Undecaprenyl phosphate-4-amino-4-deoxy-L-arabinose [periplasm]
   Genes: arnE and APECO1_RS12590

11. 4-amino-4-deoxy-L-arabinotransferase (LPS lipid A modification, periplasmic face of membrane))
   Core oligosaccharide lipid A + Undecaprenyl phosphate-4-amino-4-deoxy-L-arabinose -> 4-Amino-4-deoxy-L-arabinose modified core oligosaccharide lipid A + Undecaprenyl phosphate  (periplasm)
   Genes: APECO1_RS12580

12. Arabinose modified core oligosaccharide lipid A transport via ABC system (periplasm to extracellular)
   4-Amino-4-deoxy-L-arabinose modified core oligosaccharide lipid A [periplasm] + ATP [cytosol] + H2O [cytosol] -> 4-Amino-4-deoxy-L-arabinose modified core oligosaccharide lipid A [extracellular space] + ADP [cytosol] + H+ [cytosol] + Phosphate [cytosol]
   Genes: APECO1_RS18450 and APECO1_RS18455 and APECO1_RS18445 and APECO1_RS24730 and APECO1_RS24735

13. Enterobacterial common antigen transferase (flippase, cytoplasm to periplasm)
   Undecaprenyl-diphospho N-acetylglucosamine-N-acetylmannosaminuronate-N-acetamido-4,6-dideoxy-D-galactose [cytosol] -> Undecaprenyl-diphospho N-acetylglucosamine-N-acetylmannosaminuronate-N-acetamido-4,6-dideoxy-D-galactose [periplasm]
   Genes: APECO1_RS21585

14. Enterobacterial common antigen polymerase (periplasm)
   2 Undecaprenyl-diphospho N-acetylglucosamine-N-acetylmannosaminuronate-N-acetamido-4,6-dideoxy-D-galactose -> (enterobacterial common antigen)x2 undecaprenyl-diphosphate + H+ + Undecaprenyl diphosphate  (periplasm)
   Genes: APECO1_RS21595 and APECO1_RS21550

15. Enterobacterial common antigen polymerase (periplasm)
   (enterobacterial common antigen)x2 undecaprenyl-diphosphate + Undecaprenyl-diphospho N-acetylglucosamine-N-acetylmannosaminuronate-N-acetamido-4,6-dideoxy-D-galactose -> (enterobacterial common antigen)x3 undecaprenyl-diphosphate + H+ + Undecaprenyl diphosphate  (periplasm)
   Genes: APECO1_RS21595 and APECO1_RS21550

16. Enterobacterial common antigen polymerase (periplasm)
   (enterobacterial common antigen)x3 undecaprenyl-diphosphate + Undecaprenyl-diphospho N-acetylglucosamine-N-acetylmannosaminuronate-N-acetamido-4,6-dideoxy-D-galactose -> (enterobacterial common antigen)x4 undecaprenyl-diphosphate + H+ + Undecaprenyl diphosphate  (periplasm)
   Genes: APECO1_RS21595 and APECO1_RS21550

17. Glucosyltransferase I (LPS core synthesis)
   Inner core oligosaccharide lipid A (E coli) + UDPglucose -> Glucosyl-inner core oligosaccharide lipid A + H+ + UDP  (cytosol)
   Genes: APECO1_RS20750

18. KDO(2)-lipid IV A transport via ABC system (periplasm to extracellular)
   ATP [cytosol] + H2O [cytosol] + KDO(2)-lipid IV(A) [periplasm] -> ADP [cytosol] + H+ [cytosol] + KDO(2)-lipid IV(A) [extracellular space] + Phosphate [cytosol]
   Genes: APECO1_RS18450 and APECO1_RS18455 and APECO1_RS18445 and APECO1_RS24730 and APECO1_RS24735

19. 3-deoxy -D-manno-octulosonic -acid 8-phosphate synthase, EC 2.5.1.55
   D-Arabinose 5-phosphate + H2O + Phosphoenolpyruvate -> 3-Deoxy-D-manno-octulosonate 8-phosphate + Phosphate  (cytosol)
   Genes: APECO1_RS06435

20. 3-deoxy-manno-octulosonate-8-phosphatase, EC 3.1.3.45
   H2O + 3-Deoxy-D-manno-octulosonate 8-phosphate -> 3-Deoxy-D-manno-2-octulosonate + Phosphate  (cytosol)
   Genes: APECO1_RS18440

21. 3-deoxy-manno-octulosonate cytidylyltransferase, EC 2.7.7.38
   CTP + 3-Deoxy-D-manno-2-octulosonate -> CMP-3-deoxy-D-manno-octulosonate + Diphosphate  (cytosol)
   Genes: APECO1_RS04700

22. 3-deoxy-D-manno-octulosonic acid transferase, EC 2.4.99.12
   CMP-3-deoxy-D-manno-octulosonate + 2,3,2'3'-Tetrakis(beta-hydroxymyristoyl)-D-glucosaminyl-1,6-beta-D-glucosamine 1,4'-bisphosphate -> CMP + H+ + KDO-lipid IV(A)  (cytosol)
   Genes: APECO1_RS20760

23. 3-deoxy-D-manno-octulosonic acid transferase, EC 2.4.99.13
   CMP-3-deoxy-D-manno-octulosonate + KDO-lipid IV(A) -> CMP + H+ + KDO(2)-lipid IV(A)  (cytosol)
   Genes: APECO1_RS20760

24. Endotoxin Synthesis (palmitoleoyl ACP)
   Cis-hexadec-9-enoyl-[acyl-carrier protein] (n-C16:1) + KDO(2)-lipid IV(A) -> Acyl carrier protein + KDO(2)-lipid IV(A) with palmitoleoyl  (cytosol)
   Genes: APECO1_RS13410

25. UDP-N-acetylglucosamine acyltransferase, EC 2.3.1.129
   (R)-3-Hydroxytetradecanoyl-[acyl-carrier protein] + UDP-N-acetyl-D-glucosamine <-> Acyl carrier protein + UDP-3-O-(3-hydroxytetradecanoyl)-N-acetylglucosamine  (cytosol)
   Genes: acpP and APECO1_RS00955

26. UDP-3-O-acetylglucosamine deacetylase, EC 3.5.1.108
   H2O + UDP-3-O-(3-hydroxytetradecanoyl)-N-acetylglucosamine -> Acetate + UDP-3-O-(3-hydroxytetradecanoyl)-D-glucosamine  (cytosol)
   Genes: APECO1_RS00520

27. UDP-3-O-(3-hydroxymyristoyl)glucosamine acyltransferase, EC 2.3.1.191
   (R)-3-Hydroxytetradecanoyl-[acyl-carrier protein] + UDP-3-O-(3-hydroxytetradecanoyl)-D-glucosamine -> Acyl carrier protein + H+ + UDP-2,3-bis(3-hydroxytetradecanoyl)glucosamine  (cytosol)
   Genes: APECO1_RS00945

28. Lipid A disaccaride synthase, EC 2.4.1.182
   2,3-Bis(3-hydroxytetradecanoyl)-beta-D-glucosaminyl 1-phosphate + UDP-2,3-bis(3-hydroxytetradecanoyl)glucosamine -> H+ + Lipid A Disaccharide + UDP  (cytosol)
   Genes: APECO1_RS00960

29. Tetraacyldisaccharide 4'kinase, EC 2.7.1.130
   ATP + Lipid A Disaccharide -> ADP + H+ + 2,3,2'3'-Tetrakis(beta-hydroxymyristoyl)-D-glucosaminyl-1,6-beta-D-glucosamine 1,4'-bisphosphate  (cytosol)
   Genes: APECO1_RS04685

30. UDP-sugar hydrolase, EC 3.6.1.54
   H2O + UDP-2,3-bis(3-hydroxytetradecanoyl)glucosamine -> 2 H+ + 2,3-Bis(3-hydroxytetradecanoyl)-beta-D-glucosaminyl 1-phosphate + UMP  (cytosol)
   Genes: APECO1_RS02665

31. Endotoxin Synthesis (myristoyl transferase)
   KDO(2)-lipid IV(A) with palmitoleoyl + Myristoyl-ACP (n-C14:0ACP) -> Acyl carrier protein + Cold adapted KDO(2)-lipid (A)  (cytosol)
   Genes: APECO1_RS09940

32. Lipid (cold) A transport via ABC system (periplasm)
   ATP [cytosol] + H2O [cytosol] + Cold adapted KDO(2)-lipid (A) [cytosol] -> ADP [cytosol] + H+ [cytosol] + Cold adapted KDO(2)-lipid (A) [periplasm] + Phosphate [cytosol]
   Genes: APECO1_RS04680

33. Cold lipid A transport via ABC system (periplasm to extracellular)
   ATP [cytosol] + H2O [cytosol] + Cold adapted KDO(2)-lipid (A) [periplasm] -> ADP [cytosol] + H+ [cytosol] + Cold adapted KDO(2)-lipid (A) [extracellular space] + Phosphate [cytosol]
   Genes: APECO1_RS18450 and APECO1_RS18455 and APECO1_RS18445 and APECO1_RS24730 and APECO1_RS24735

34. Endotoxin Synthesis (lauroyl transferase), EC 2.3.1.241
   Dodecanoyl-ACP (n-C12:0ACP) + KDO(2)-lipid IV(A) -> Acyl carrier protein + KDO(2)-lipid IV(A) with laurate  (cytosol)
   Genes: APECO1_RS05320

35. Endotoxin Synthesis (myristoyl transferase), EC 2.3.1.243
   KDO(2)-lipid IV(A) with laurate + Myristoyl-ACP (n-C14:0ACP) -> Acyl carrier protein + KDO(2)-lipid (A)  (cytosol)
   Genes: APECO1_RS09940

36. Heptosyltransferase I (LPS core synthesis), EC 2.4
   ADP-L-glycero-D-manno-heptose + KDO(2)-lipid (A) -> ADP + H+ + Heptosyl-kdo2-lipidA  (cytosol)
   Genes: APECO1_RS20710

37. Heptosyltransferase II (LPS core synthesis), EC 2
   ADP-L-glycero-D-manno-heptose + Heptosyl-kdo2-lipidA -> ADP + H+ + Heptosyl-heptosyl-kdo2-lipidA  (cytosol)
   Genes: APECO1_RS20705

38. LPS heptose kinase I (LPS core synthesis)
   ATP + Heptosyl-heptosyl-kdo2-lipidA -> ADP + H+ + Phospho-heptosyl-heptosyl-kdo2-lipidA  (cytosol)
   Genes: APECO1_RS20745

39. Heptosyltransferase III (LPS core synthesis)
   ADP-L-glycero-D-manno-heptose + Phospho-heptosyl-heptosyl-kdo2-lipidA -> ADP + H+ + Heptosyl-phospho-heptosyl-heptosyl-kdo2-lipidA  (cytosol)
   Genes: APECO1_RS20755

40. Lipid A transport via ABC system (periplasm)
   ATP [cytosol] + H2O [cytosol] + KDO(2)-lipid (A) [cytosol] -> ADP [cytosol] + H+ [cytosol] + KDO(2)-lipid (A) [periplasm] + Phosphate [cytosol]
   Genes: APECO1_RS04680

41. Lipid A transport via ABC system (periplasm to extracellular)
   ATP [cytosol] + H2O [cytosol] + KDO(2)-lipid (A) [periplasm] -> ADP [cytosol] + H+ [cytosol] + KDO(2)-lipid (A) [extracellular space] + Phosphate [cytosol]
   Genes: APECO1_RS18450 and APECO1_RS18455 and APECO1_RS18445 and APECO1_RS24730 and APECO1_RS24735

42. Lipid A:hexadecanoate transferase (n-C16:0) (extracellular membrane)
   H+ + Hexadecanoate (n-C16:0) + KDO(2)-lipid (A) -> H2O + Hepta-acylated KDO(2)-lipid (A)  (extracellular space)
   Genes: pagP

43. Phosphoethanolamine transferase (c-C16:1)
   KDO(2)-lipid (A) + Phosphatidylethanolamine (dihexadec-9enoyl, n-C16:1) -> 1,2-Diacyl-sn-glycerol (dihexadec-9-enoyl, n-C16:1) + Phosphoethanolamine KDO(2)-lipid (A)  (periplasm)
   Genes: APECO1_RS20345

44. Phosphoethanolamine lipid A transport via ABC system (periplasm to extracellular)
   ATP [cytosol] + Phosphoethanolamine KDO(2)-lipid (A) [periplasm] + H2O [cytosol] -> ADP [cytosol] + Phosphoethanolamine KDO(2)-lipid (A) [extracellular space] + H+ [cytosol] + Phosphate [cytosol]
   Genes: APECO1_RS18450 and APECO1_RS18455 and APECO1_RS18445 and APECO1_RS24730 and APECO1_RS24735

45. Phosphoethanolamine transferase (c-C16:1)
   KDO(2)-lipid (A) + Phosphatidylethanolamine (dioctadec-11-enoyl, n-C18:1) -> 1,2-Diacyl-sn-glycerol (dioctadec-11-enoyl, n-C18:1) + Phosphoethanolamine KDO(2)-lipid (A)  (periplasm)
   Genes: APECO1_RS20345

46. Rhamanosyl-N-acetylglucosamyl-undecaprenyl diphosphate O-acetyltransferase (LPS O16 antigen biosynthesis)
   Acetyl-CoA + Rhamanosyl-N-acetylglucosamyl-undecaprenyl diphosphate -> O-acetyl-rhamanosyl-N-acetylglucosamyl-undecaprenyl diphosphate + CoA  (cytosol)
   Genes: wbbJ

47. Glucosyltransferase II (LPS O16 antigen biosynthesis)
   Galactofuranosyl-glucosyl-O-acetyl-rhamanosyl-N-acetylglucosamyl-undecaprenyl diphosphate + UDPglucose -> H+ + O16 antigen undecaprenyl diphosphate + UDP  (cytosol)

48. O16 antigen (x4) core oligosaccharide lipid A transport via ABC system (periplasm to extracellular)
   ATP [cytosol] + H2O [cytosol] + (O16 antigen)x4 core oligosaccharide lipid A [periplasm] -> ADP [cytosol] + H+ [cytosol] + (O16 antigen)x4 core oligosaccharide lipid A [extracellular space] + Phosphate [cytosol]
   Genes: APECO1_RS18450 and APECO1_RS18455 and APECO1_RS18445 and APECO1_RS24730 and APECO1_RS24735

49. Sedoheptulose 7-phosphate isomerase, EC 5.3.1.28
   Sedoheptulose 7-phosphate -> D-Glycero-D-manno-heptose 7-phosphate  (cytosol)
   Genes: APECO1_1745

50. D-glycero-D-manno-heptose 7-phosphate kinase
   ATP + D-Glycero-D-manno-heptose 7-phosphate -> ADP + D-Glycero-D-manno-heptose 1,7-bisphosphate + H+  (cytosol)
   Genes: APECO1_RS17765

51. D-glycero-D-manno-heptose 1,7-bisphosphate phosphatase
   D-Glycero-D-manno-heptose 1,7-bisphosphate + H2O -> D-Glycero-D-manno-heptose 1-phosphate + Phosphate  (cytosol)
   Genes: APECO1_RS01055

52. D-glycero-D-manno-hepose 1-phosphate adenyltransferase, EC 2.7.7.70
   ATP + D-Glycero-D-manno-heptose 1-phosphate + H+ -> ADP-D-glycero-D-manno-heptose + Diphosphate  (cytosol)
   Genes: APECO1_RS17765

53. ADP-D-glycero-D-manno-heptose epimerase, EC 5.1.3.20
   ADP-D-glycero-D-manno-heptose -> ADP-L-glycero-D-manno-heptose  (cytosol)
   Genes: APECO1_RS20700

54. UDP-glucuronate C-4'' decarboxylase, EC 1.1.1.305
   NAD+ + UDP-D-glucuronate -> CO2 + NADH + UDP-4-keto-pyranose  (cytosol)
   Genes: APECO1_RS12570

55. UDP-4''-ketopentose:UDP-4-amino-4-deoxy-L-arabinose aminotransferase, EC 2.6.1.87
   L-Glutamate + UDP-4-keto-pyranose <-> 2-Oxoglutarate + Uridine 5''-diphospho-{beta}-4-deoxy-4-amino-L-arabinose  (cytosol)
   Genes: APECO1_RS12560

56. UDP-L-Ara4N formyltransferase, EC 2.1.2.13
   10-Formyltetrahydrofolate + Uridine 5''-diphospho-{beta}-4-deoxy-4-amino-L-arabinose -> H+ + 5,6,7,8-Tetrahydrofolate + Uridine 5''-diphospho-{beta}-4-deoxy-4-formamido-L-arabinose  (cytosol)
   Genes: APECO1_RS12570

Genes: APECO1_RS18450, APECO1_RS18455, APECO1_RS18445, APECO1_RS24730, APECO1_RS24735, APECO1_RS20700, APECO1_RS13410, APECO1_RS12155, APECO1_RS04680, APECO1_RS21595, APECO1_RS21550, APECO1_RS21585, APECO1_RS09940, APECO1_RS05320, APECO1_RS20750, APECO1_RS17765, APECO1_RS01055, APECO1_RS20745, APECO1_RS20710, APECO1_RS20705, APECO1_RS20755, APECO1_RS04700, APECO1_RS18440, APECO1_RS06435, pagP, APECO1_RS12580, APECO1_RS00960, APECO1_RS20760, wbbJ, APECO1_RS20345, APECO1_1745, APECO1_RS00945, APECO1_RS04685, acpP, APECO1_RS00955, APECO1_RS12560, APECO1_RS12570, APECO1_RS00520, arnE, APECO1_RS12590, APECO1_RS12575, APECO1_RS12565, APECO1_RS02665